Glycogen biosynthesis in Shewanella baltica (strain OS155 / ATCC BAA-1091)

Class: Glycan biosynthesis

Member: 1,4-alpha-glucan branching enzyme GlgB, gene glgB (Sbal_1331), UniProt A3D286, EC 2.4.1.18
  Transfers a segment of a (1->4)-alpha-D-glucan chain to a primary hydroxy group in a similar glucan chain.
  Function: Catalyzes the formation of the alpha-1,6-glucosidic linkages in glycogen by scission of a 1,4-alpha-linked oligosaccharide from growing alpha-1,4-glucan chains and the subsequent attachment of the oligosaccharide to the alpha-1,6 position.
  Evidence for the pathway: by sequence model
Member: Glucose-1-phosphate adenylyltransferase, gene glgC (Sbal_1334), UniProt A3D289, EC 2.7.7.27
  alpha-D-glucose 1-phosphate + ATP + H(+) = ADP-alpha-D-glucose + diphosphate [RHEA:12120]
  Evidence for the pathway: by sequence model
